Caption: Oxytetracycline biosynthetic pathway. Dashed arrows indicate shunt products formed at each step in the absence of the remaining enzymes.
Paper: Decoding and Engineering Tetracycline Biosynthesis. Lauren B. Pickens, et al. Metab Eng. ;11(2):69-75. PMC3010235, F3
Pathway figure: Oxytetracycline biosynthetic pathway
